Organism: Homo sapiens
Source: CORUM
Cell line: human female germ cells; in vitro, human cDNA
Purification: gst pull down; chromatography technology; x-ray crystallography
Reference: PMID 17713477

Subunits (2):
- DNMT3A (DNA methyltransferase 3 alpha): DNA (cytosine-5)-methyltransferase 3A; 2 copies
- DNMT3L (DNA methyltransferase 3 like): DNA (cytosine-5)-methyltransferase 3-like; 2 copies

Complex: DNMT3A(dimer)-DNMT3L(dimer) heterotetramer
Genetic imprinting, found in placental mammals, uses DNA methylation to yield gene expression that is dependent on the parent of origin. DNA methyltransferase 3a (Dnmt3a) and its regulatory factor, DNA methyltransferase 3-like protein (Dnmt3L), are both required for the de novo DNA methylation of imprinted genes in mammalian germ cells (PMID: 17713477).
Functions: DNA (cytosine-5-)-methyltransferase activity; DNA-methyltransferase activity; protein dimerization activity; DNA methyltransferase complex
Drugs: The two DNMT inhibitors azacitidine (5-Aza) and decitabine are hypomethylating agents (HMAs) currently approved for clinical use (PMID: 29301553). They are the most commonly used nucleoside agents in cancer. After cellular uptake, the first limiting step is the ATP-dependent phosphorylation of nucleosides to form monophosphorylated nucleotides. These monophosphorylated nucleotides are incorporated into DNA in the place of cytosine. Then, DNMTs recognize the azacytosine-guanine dinucleotide and catalyze the methylation reaction by forming a covalent bond with the cytosine ring. The covalent complex at C6 cannot be resolved through b-elimination, because of the presence of a nitrogen atom at position 5. Covalently trapped DNMTs are degraded, resulting in the depletion of cellular DNMTs. Decitabine can decrease DNMT1 and DNMT3A expression, reversing abnormal transcription activation, while azacitidine only targets DNMT1 (PMID: 34452630).
